Hierarchical signaling pathway expression regulates regeneration
Hedgehog Signaling during Appendage Development and Regeneration. Bhairab N. Singh, et al. Genes (Basel). 2015 Jun;6(2):417-435. PMC4488672, F5

Hierarchical signaling pathway expression regulates regeneration. Tissue injury results in the activation of the inflammatory response at the site of damage. Following inflammation, lower vertebrate regeneration requires cellular dedifferentiation and cellular proliferation. FGF signaling is initiated at the early stages of regeneration, which further activates HH signaling. Both FGF as well as HH signaling pathways directly and indirectly activate WNT signaling. These factors activate the genes required for cell cycle and growth during regeneration.

Automatic matches of the figure's words to Homo sapiens gene names (unchecked): IHH, SHH, CTNNB1, WNT3A, GLI1, LEF1
Automatic matches of the figure's words to Mus musculus gene names (unchecked): Ihh, Shh, Ctnnb1, Wnt3a, Gli1, Lef1
